Pathway figure: FAK/paxillin/AKT signaling pathway
Paper: Fibronectin Promotes the Malignancy of Glioma Stem-Like Cells Via Modulation of Cell Adhesion, Differentiation, Proliferation and Chemoresistance. Qi Yu, et al. Front Mol Neurosci. 2018;11:130. PMC5908975, Figure 7
Possible Homo sapiens genes, matched automatically to the figure's text: MMP2, MMP9, SOX2, CCND1

Caption: A schematic diagram showing the mechanism by which FN promotes malignancy in GSCs, through effects on cell adhesion, differentiation, proliferation and chemoresistance, via a FAK/paxillin/AKT signaling pathway.
